kresoxim-methyl
Homo sapiens, Comparative Toxicogenomics Database, MeSH C469328

Kresoxim-methyl results in increased activity of protein:
- NFE2L2, TP53 (PMID 30818834)

Kresoxim-methyl binds to protein:
- THRB (PMID 28973306)

Interactions in context:
- kresoxim-methyl inhibits the reaction [Estradiol results in increased activity of ESR2 protein] (PMID 30818834)
- kresoxim-methyl inhibits the reaction [PPARGC1A protein results in increased activity of ESRRA protein] (PMID 30818834)
- kresoxim-methyl inhibits the reaction [XCT790 results in decreased activity of ESRRA protein] (PMID 30818834)
- kresoxim-methyl inhibits the reaction [Promegestone results in increased activity of PGR protein] (PMID 30818834)
- kresoxim-methyl inhibits the reaction [Rosiglitazone results in increased activity of PPARG protein] (PMID 30818834)

Effects on cell and tissue processes:
- kresoxim-methyl affects ATP metabolic process, in Neurons, Cell Line, Transformed, Intracellular Space (PMID 33512557)
- [kresoxim-methyl affects ATP metabolic process] which results in decreased abundance of Adenosine Triphosphate, in Neurons, Cell Line, Transformed, Intracellular Space (PMID 33512557)
- kresoxim-methyl results in decreased cellular metabolic process, in Kidney, Cell Line, Transformed (PMID 32607615)
- kresoxim-methyl results in decreased cellular respiration, in Kidney, Cell Line, Transformed (PMID 32607615)
- kresoxim-methyl results in decreased cellular respiration, in Hep G2 Cells (PMID 32607615)
- kresoxim-methyl results in decreased cellular respiration, in Neurons, Cell Line, Transformed, Mitochondria (PMID 33512557)
